Kinetic measurements of one enzymatic reaction
Bos taurus: aldehyde reductase (EC 1.1.1.21).
  forward direction; rate law Michaelis-Menten; pH 7.2, 27 °C; concentration(NADPH) 0.00016 M, Km(5-Thio-D-glucose) 0.0063 ± 0.0018 M, concentration(5-Thio-D-glucose) 0 to 0.126 M, kcat 0.21 ± 0.02333 s^-1, Km(5-Thio-D-glucose) 3.15e-05 ± 9e-06 M, kcat/Km(5-Thio-D-glucose) 6667 ± 1167 M^-1 s^-1

Reaction: H+ + NADPH + 5-Thio-D-glucose <-> NADP+ + 5-Thio-D-sorbitol (SABIO-RK)
MetaNetX Reaction: MNXR129662